MNXR149852: dGTP:depurinated-DNA purine transferase

Reaction: DNA containing guanine (MNXM1103626) + 2-deoxyribose 5-triphosphate (MNXM91171) = dGTP (MNXM344) + Depurinated DNA (MNXM728956)
Mass and charge balanced.
Compounds:
- DNA containing guanine (MNXM1103626; chebi:4300), C20H30N5O17P3*2, charge 0, SMILES [*][C@H]1C[C@H](OP(=O)(O)OC[C@H]2O[C@@H](N3C=NC4=C3N=C(N)NC4=O)C[C@@H]2OP(=O)(O)OC[C@H]2O[C@@H]([*])C[C@@H]2O)[C@@H](COP(=O)(O)O)O1
- 2-deoxyribose 5-triphosphate (MNXM91171; chebi:72943), C5H9O13P3, charge -4, SMILES O=P([O-])([O-])OP(=O)([O-])OP(=O)([O-])OC[C@H]1O[C@@H](O)C[C@@H]1O
- dGTP (MNXM344; chebi:61429), C10H12N5O13P3, charge -4, SMILES NC1=NC2=C(N=CN2[C@H]2C[C@H](O)[C@@H](COP(=O)([O-])OP(=O)([O-])OP(=O)([O-])[O-])O2)C(=O)N1
- Depurinated DNA (MNXM728956; keggC:C02270), C15H27O17P3*2, charge 0, SMILES [*][C@H]1C[C@H](OP(=O)(O)OC[C@H]2OC(O)C[C@@H]2OP(=O)(O)OC[C@H]2O[C@@H]([*])C[C@@H]2O)[C@@H](COP(=O)(O)O)O1
EC numbers: 2.6.99.1 (dATP(dGTP)--DNA purinetransferase)

The same reaction in each source database:
- KEGG R07278 (dGTP:depurinated-DNA purine transferase): dGTP + Depurinated DNA <=> Deoxyribose triphosphate + DNA containing guanine
